RAS GTPase cycle mutants

Organism: Homo sapiens
Source: Reactome R-HSA-9649913

RAS proteins cycle between an active GTP-bound state and an inactive GDP-bound state. GTPase activating proteins (GAPs) stimulate the low intrinsic GTPase activity of RAS proteins, converting the active to the inactive form, while guanine nucleotide exchange factors (GEFs) stimulate the intrinsic dissociation of GDP, allowing its replacement with GTP and consequent activation of RAS.
Disease-causing mutations in RAS promote constitutive signaling by favouring the accumulation of RAS:GTP. The vast majority of these mutations are loss of function mutations at G12, G13 and Q61. These mutations disrupt the GTPase activity of RAS proteins by interfering with nucleophilic attack on the gamma phosphate of GTP. A smaller proportion of RAS mutations increase the intrinsic GDP dissociation rate, while other mutations interfere with RAS interactions with GAPs (reviewed in Prior et al, 2012; Pylayeva-Gupta et al, 2011; Stephen et al, 2014; Samatar and Poulikakos, 2014).
References, PMID: 21993244, 25435214, 22589270, 24651010

Parent pathway: Signaling by RAS mutants
Sub-pathways:
- Signaling by RAS GTPase mutants
- Signaling by RAS GAP mutants

Participating genes (sub-pathways included) (3): HRAS, KRAS, NRAS